Data on one enzyme class from the literature (BRENDA)
Reaction: UDP-alpha-D-galactose + Sucrose = UDP + 6F-alpha-D-galactosylsucrose

Natural substrates and products:
- probably involved in the biosynthesis of planteose in seeds; Sesamum indicum [Hopf 1984]
- UDPgalactose + sucrose -> UDP + 6F-alpha-galactosylsucrose (product: i.e. planteose); Sesamum indicum [Hopf 1984]

Metals and ions:
- bivalent metal ions, e.g. Ca2+, Cu2+, Fe2+, Mg2+, Zn2+ have no effect; Sesamum indicum [Hopf 1984]

Activators (+):
- no requirement for a sulfhydryl reagent; Sesamum indicum [Hopf 1984]
- DTT (10 mM: increase of activity by about 30%); Sesamum indicum [Hopf 1984]

Inhibitors (-):
- UDP, UDPglucose, glucose 1-phosphate, glucose, galactose 1-phosphate, galactose are not inhibitory up to 1 mM; Sesamum indicum [Hopf 1984]
- 5'-UMP (10 mM: 55% inhibition, 1 mM: 34% inhibition); Sesamum indicum [Hopf 1984]

KM:
- 0.2-0.5 mM for UDPgalactose; Sesamum indicum [Hopf 1984]
- 3.6-6 mM for sucrose; Sesamum indicum [Hopf 1984]

Source tissue:
- seed; Sesamum indicum [Hopf 1984]

pH optimum:
- 6.2; Sesamum indicum [Hopf 1984]

pH range:
- 5-7 (30% of maximal activity at pH 5.0, 70% of maximal activity at pH 7.0); Sesamum indicum [Hopf 1984]

Temperature optimum:
- 38 °C (assay at); Sesamum indicum [Hopf 1984]

Stability:
- freezing and thawing have no effect; Sesamum indicum [Hopf 1984]

Storage:
- -20°C, 6 months; Sesamum indicum [Hopf 1984]

Enzyme: EC 2.4.1.167: sucrose 6F-alpha-galactosyltransferase.
Class: Transferases > Glycosyltransferases > Hexosyltransferases
Synonyms: galactosyltransferase, uridine diphosphogalactose-sucrose 6F-alpha-, UDPgalactose:sucrose 6fru-alpha-galactosyltransferase
Protein:
- Sesamum indicum [Hopf 1984]

References:
[Hopf 1984] Hopf, H.; Spanfelner, M.; Kandler, O. Planteose synthesis in seeds of Sesamum indicum L. (1984), Z. Pflanzenphysiol., 114, 485-492.